3,5-dihydroxyphenylglycine
Mus musculus, Comparative Toxicogenomics Database, MeSH C079215

3,5-dihydroxyphenylglycine results in increased phosphorylation of protein:
- Creb1, Mapk1, Mapk3 (PMID 16600209)

Interactions in context:
- BDNF protein results in decreased activity of 3,5-dihydroxyphenylglycine (PMID 20554863)
- 6-methyl-2-(phenylethynyl)pyridine inhibits the reaction [N-(4-chloro-2-((1,3-dioxo-1,3-dihydro-2H-isoindol-2-yl)methyl)phenyl)-2-hydroxybenzamide promotes the reaction [3,5-dihydroxyphenylglycine results in increased phosphorylation of CREB1 protein]] (PMID 16600209)
- N-(4-chloro-2-((1,3-dioxo-1,3-dihydro-2H-isoindol-2-yl)methyl)phenyl)-2-hydroxybenzamide promotes the reaction [3,5-dihydroxyphenylglycine results in increased phosphorylation of CREB1 protein] (PMID 16600209)
- 3,5-dihydroxyphenylglycine inhibits the reaction [FMR1 gene mutant form results in increased activity of MGLL] (PMID 20393458)
- 6-methyl-2-(phenylethynyl)pyridine inhibits the reaction [N-(4-chloro-2-((1,3-dioxo-1,3-dihydro-2H-isoindol-2-yl)methyl)phenyl)-2-hydroxybenzamide promotes the reaction [3,5-dihydroxyphenylglycine results in increased phosphorylation of MAPK1 protein]] (PMID 16600209)
- N-(4-chloro-2-((1,3-dioxo-1,3-dihydro-2H-isoindol-2-yl)methyl)phenyl)-2-hydroxybenzamide promotes the reaction [3,5-dihydroxyphenylglycine results in increased phosphorylation of MAPK1 protein] (PMID 16600209)
- 6-methyl-2-(phenylethynyl)pyridine inhibits the reaction [N-(4-chloro-2-((1,3-dioxo-1,3-dihydro-2H-isoindol-2-yl)methyl)phenyl)-2-hydroxybenzamide promotes the reaction [3,5-dihydroxyphenylglycine results in increased phosphorylation of MAPK3 protein]] (PMID 16600209)
- N-(4-chloro-2-((1,3-dioxo-1,3-dihydro-2H-isoindol-2-yl)methyl)phenyl)-2-hydroxybenzamide promotes the reaction [3,5-dihydroxyphenylglycine results in increased phosphorylation of MAPK3 protein] (PMID 16600209)

Effects on cell and tissue processes:
- 3,5-dihydroxyphenylglycine results in increased long-term synaptic depression, in Ventral Tegmental Area, GABAergic Neurons (PMID 29038246)
- AM 251 inhibits the reaction [3,5-dihydroxyphenylglycine results in increased long-term synaptic depression], in Ventral Tegmental Area, GABAergic Neurons (PMID 29038246)
